# UDP-Xyl/L-Ara biosynthesis, UDP-Glc => UDP-Xyl => UDP-L-Ala
KEGG module M00997
Class: Pathway modules > Glycan metabolism > Nucleotide sugar biosynthesis

Reaction steps:
(1) UDP-glucose => UDP-glucuronate. UDP-glucose + H2O + 2 NAD+ <=> UDP-glucuronate + 2 NADH + 2 H+ (R00286, EC 1.1.1.22); catalysed by UDPglucose 6-dehydrogenase (UGDH, ugd, K00012). Genes: human UGDH; Arabidopsis UGD1, AT3G01010, UGD2, UGD3, UDG4; E. coli ugd.
(2) UDP-glucuronate => UDP-D-xylose. UDP-glucuronate <=> UDP-D-xylose + CO2 (R01384, EC 4.1.1.35); catalysed by UDP-glucuronate decarboxylase (UXS1, uxs, K08678). Genes: human UXS1; Arabidopsis UXS6, UXS4, UXS5, UXS1, AUD1, UXS3.
(3) UDP-D-xylose => UDP-L-arabinose. UDP-L-arabinose <=> UDP-D-xylose (R01473, EC 5.1.3.5); catalysed by UDP-arabinose 4-epimerase (UXE, uxe, K12448). Genes: Arabidopsis MUR4, MEE25, AT4G20460, DUR.

Required orthologs, block by block:
(1) UDPglucose 6-dehydrogenase (UGDH, ugd, K00012)
(2) UDP-glucuronate decarboxylase (UXS1, uxs, K08678)
(3) UDP-arabinose 4-epimerase (UXE, uxe, K12448)

Logical definition:
K00012 K08678 K12448

Organisms with the complete set:
- 439 genomes: Bacteria 260, Plants 176, Other 3
- Including Arabidopsis thaliana (thale cress)

Pathways:
- Amino sugar and nucleotide sugar metabolism (map00520)
- Metabolic pathways (map01100)
- Biosynthesis of nucleotide sugars (map01250)

References:
- Harper AD and Bar-Peled M. Biosynthesis of UDP-xylose. Cloning and characterization of a novel Arabidopsis gene family, UXS, encoding soluble and putative membrane-bound UDP-glucuronic acid decarboxylase isoforms. Plant Physiol 130:2188-98 (2002) doi:10.1104/pp.009654
- Burget EG et al. The biosynthesis of L-arabinose in plants: molecular cloning and characterization of a Golgi-localized UDP-D-xylose 4-epimerase encoded by the MUR4 gene of Arabidopsis. Plant Cell 15:523-31 (2003) doi:10.1105/tpc.008425
- Gu X et al. Biosynthesis of UDP-xylose and UDP-arabinose in Sinorhizobium meliloti 1021: first characterization of a bacterial UDP-xylose synthase, and UDP-xylose 4-epimerase. Microbiology 157:260-9 (2011) doi:10.1099/mic.0.040758-0
